# EbgR regulon

Organism: Vibrio shilonii AK1
Source: RegPrecise 3
Regulator type: Transcription factor
Regulation mode: repressor
Size: 4 genes in 2 operons
Method: comparative genomics reconstruction; positions are relative to the first gene's start codon

Regulated operons:
- ebgR. Site: GCTGTTTTTACTAAAATTTTA at -104 (score 5.1). Genes: ebgR (VSAK1_18699): Evolved beta-D-galactosidase transcriptional repressor, LacI family.
- ebgA-ebgC-ygjI. Sites: ATATATTTTAGTAAAACTTTT at -98 (score 6.2); AAAACTTTTACTAAAATTACC at -86 (score 5.6). Genes: ebgA (VSAK1_18704): Evolved beta-D-galactosidase, alpha subunit; ebgC (VSAK1_18709): Evolved beta-D-galactosidase, beta subunit; ygjI (VSAK1_18714): predicted beta-galactoside transporter, AAP family.

Biological process: Galactosides utilization
Effector: Beta-galactosides
Regulator family: LacI
Regulator locus tag: VSAK1_18699
Regulog: EbgR - Vibrionales
